hsa-miR-140-5p
Homo sapiens, DIANA-TarBase

Experimentally supported targets (179):
ARIH1, ARL6IP1, ARMCX4, ARPC5, ATAD2, ATP5F1B, ATP6V0D2, BACH1, BET1, BID, BTBD1, CAB39, CAMK2N1, CAND1, CARM1, CASC3, CASP3, CCNYL1, CD200, CDC6, CDK2AP1, CHAC1, CHD8, CLDN7, CNTN1,
COL4A2, COPA, COQ9, CTDSP2, CTTNBP2NL, CYFIP2, DCP2, DDX39B, DIABLO, DICER1, DNMT1, DPY19L1, DSP, DTX3L, DUSP10, EIF3G, EIF4G2, ENPP4, ENTPD1, EPM2AIP1, EPRS1, EPS15, ERMP1, ETS1, EVI5,
EXD3, FAT1, FBN2, FKBP4, FOXJ3, FXR1, FZD6, GINS1, GMNN, GNAI3, GNPNAT1, GPATCH3, GPR180, GRPEL1, GSK3B, GSR, H1-5, HDAC4, HEG1, HERC1, HIF1A, HSPA8, HSPH1, HYCC1, IER5,
INHBA, INSIG2, IPO7, IQGAP3, KIAA1191, KIF13A, KLF9, KPNA1, LAMC1, LYPLAL1, MACF1, MAP1B, MAP3K14, MAP3K20, MDM2, MIOS, MLLT3, MMACHC, MMD, MS4A1, MT-CYB, MTPN, MVP, MYO6, NAMPT,
NDUFC1, NFAT5, NFIB, NUCKS1, NUP155, PANK3, PBRM1, PCDHGC3, PEAK1, PHLDA1, PIGT, PLEKHA3, PPP1CB, PPP1R12A, PROSER1, PRPF8, PRRC2C, RAB10, RANGAP1, RBM25, RGS4, RIC1, RNF19A, RPL23A, RPS6KA3,
RRAGC, RSPRY1, SACS, SAE1, SAMD12, SAT1, SEC61A1, SEPTIN2, SF3A1, SFT2D2, SH2B3, SLAIN1, SLC16A1, SLC20A1, SLC25A38, SLC25A44, SLC39A8, SLC44A2, SLC71A1, SNX11, SOS2, TAGLN, THBS1, TM2D2, TMEM214,
TMEM50A, TNFAIP3, TP53BP2, TRIM24, TRUB2, TSC22D3, TSPYL2, TULP4, UBE3A, UBR5, UPP1, URGCP, VCL, VCPIP1, VEGFA, VLDLR, YEATS2, YES1, YOD1, YTHDC2, ZBTB38, ZBTB6, ZCCHC3, ZFYVE16, ZKSCAN1,
ZMPSTE24, ZNF281, ZNF714, ZNFX1
